A biochemical reaction

[Equation]
Very-long-chain (3R)-3-hydroxyacyl-CoA <=> Very-long-chain trans-2,3-dehydroacyl-CoA + H2O

[Compounds]
* H2O (C00001, H2O)
* Very-long-chain (3R)-3-hydroxyacyl-CoA (C20878, C26H43N7O18P3SR)
* Very-long-chain trans-2,3-dehydroacyl-CoA (C20879, C26H41N7O17P3SR)

[Substrate-product pairs]
* Very-long-chain (3R)-3-hydroxyacyl-CoA / Very-long-chain trans-2,3-dehydroacyl-CoA (RC01095)

[Pathways]
* Fatty acid elongation (map00062)
* Metabolic pathways (map01100)
* Biosynthesis of secondary metabolites (map01110)

This reaction is very-long-chain (3R)-3-hydroxyacyl-CoA hydro-lyase.
KEGG reaction R10827

[Enzymes]
* very-long-chain (3R)-3-hydroxyacyl-CoA dehydratase (EC 4.2.1.134)

[Orthologs]
* very-long-chain (3R)-3-hydroxyacyl-CoA dehydratase (HACD, PHS1, K10703): human HACD2, HACD4, HACD3, HACD1; budding yeast PHS1; Arabidopsis PAS2, AT5G59770

[Comment]
* Elongation of C16/C18 acyl-CoAs to very-long-chain acyl CoAs.

[Cross-references]
* RHEA: 45815
